Pathway figure: Specialized Pro-resolving Mediator (SPM) synthesis pathway and receptors
Paper: n-3 Polyunsaturated Fatty Acids and Their Derivates Reduce Neuroinflammation during Aging. Corinne Joffre, et al. Nutrients. 2020 Mar;12(3):647. PMC7146513, F1
Text mining of the figure suggests these Homo sapiens genes: FPR2, GPR32, GPR37

Caption: Specialized Pro-resolving Mediator (SPM) synthesis pathway and receptors. EPA, eicosapentaenoic acid; DHA, docosahexaenoic acid; LOX, lipoxygenase; COX, cyclooxygenase; ALX/Fpr2, lipoxin A4 receptor/formyl peptide receptor 2; GPR32, G protein coupling receptor 32; BLT1, leukotriene B4 receptor; HDHA, monohydroxy DHA; CYP450, cytochrome P450 monoxygenases.
